Reaction: NADH:quinone oxidoreductase
KEGG reaction R07358

Equation:
NADH + H+ + Quinone <=> NAD+ + Hydroquinone

Compounds:
- NAD+ (C00003, C21H28N7O14P2)
- NADH (C00004, C21H29N7O14P2)
- H+ (C00080, H)
- Quinone (C15602)
- Hydroquinone (C15603)

Substrate-product pairs:
- NAD+ / NADH (RC00001)

Enzymes:
- 1.6.99.3 Deleted entry (EC 1.6.5.2)
- NADH:quinone reductase (non-electrogenic) (EC 1.6.5.9)

Cross-references:
- RHEA: 46163
